Cooperation of Prefoldin and TriC/CCT  in actin and tubulin folding (SBML model, repository LucaSforza/apricopt-sbml2sim)

Organism: Homo sapiens
Publication: PMID 9630229
Annotated as: Reactome R-HSA-389958

In the case of actin and tubulin folding, and perhaps other substrates, the emerging polypeptide chain is transferred from the ribosome to TRiC via Prefoldin (Vainberg et al., 1998).

Compartments: cytosol (size 1.408e-12) GO:0005829

Species
- CCT/TRiC:ATP:actin [cytosol]: symbol species_390499; Reactome R-HSA-390499; UniProt Q92526 CCT6B; UniProt Q99832 CCT7; UniProt P49368 CCT3; UniProt P48643 CCT5; UniProt P50991 CCT4; UniProt P17987 TCP1; UniProt P78371 CCT2. Derived from a Reactome Complex. Here is Reactomes nested structure for this complex: (Q92526, Q99832, P49368, P48643, P50991, P17987, P78371, P40227, P50990, 8x30616, P60709). Reactome uses a nested structure for complexes, which cannot be fully represented in SBML Level 3 Version 1 core
- CCT/TRiC:ADP [cytosol]: symbol species_390455; Reactome R-HSA-390455; UniProt Q92526 CCT6B; UniProt Q99832 CCT7; CHEBI:456216; UniProt P49368 CCT3; UniProt P48643 CCT5; UniProt P50991 CCT4; UniProt P17987 TCP1. Derived from a Reactome Complex. Here is Reactomes nested structure for this complex: (Q92526, Q99832, 8x456216, P49368, P48643, P50991, P17987, P78371, P40227, P50990). Reactome uses a nested structure for complexes, which cannot be fully represented in SBML Level 3 Version 1 core
- CCT/TRiC:ADP:non-native tubulin [cytosol]: symbol species_390501; Reactome R-HSA-390501; UniProt Q9BVA1 TUBB2B; UniProt Q9H4B7 TUBB1; UniProt P78371 CCT2; UniProt P0DPH8 TUBA3D; UniProt Q13509 TUBB3; UniProt Q9H853 TUBA4B; CHEBI:456216. Derived from a Reactome Complex. Here is Reactomes nested structure for this complex: (Q9BVA1, Q9H4B7, P78371, P0DPH8, Q13509, Q9H853, 8x456216, P48643, P68366, P40227, Q6PEY2, P68363, Q13885, P17987, Q9BUF5, Q92526, Q99832, Q9BQE3, P0DPH7, P49368, P50991, P68371, P50990, Q9NY65, P04350, Q71U36, A6NHL2). Reactome uses a nested structure for complexes, which cannot be fully represented in SBML Level 3 Version 1 core
- CCT/TRiC:ADP:actin [cytosol]: symbol species_390476; Reactome R-HSA-390476; UniProt Q92526 CCT6B; UniProt Q99832 CCT7; CHEBI:456216; UniProt P49368 CCT3; UniProt P48643 CCT5; UniProt P50991 CCT4; UniProt P17987 TCP1. Derived from a Reactome Complex. Here is Reactomes nested structure for this complex: (Q92526, Q99832, 8x456216, P49368, P48643, P50991, P17987, P78371, P40227, P50990, P60709). Reactome uses a nested structure for complexes, which cannot be fully represented in SBML Level 3 Version 1 core
- ACTB [cytosol]: symbol species_201861; initial 0; UniProt P60709 ACTB; Reactome R-HSA-201861; Reactome R-MMU-2263470; Reactome R-RNO-201861; Reactome R-CFA-201861; Reactome R-BTA-201861; Reactome R-SSC-201861; Reactome R-DRE-201861. Derived from a Reactome EntityWithAccessionedSequence. This is a protein
- Pi [cytosol]: symbol species_29372; initial 0; CHEBI:43474; Reactome R-ALL-29372. Derived from a Reactome SimpleEntity. This is a small compound
- CCT/TRiC:ATP:unfolded tubulin complex [cytosol]: symbol species_390446; Reactome R-HSA-390446; UniProt Q9BVA1 TUBB2B; UniProt Q9H4B7 TUBB1; UniProt P78371 CCT2; CHEBI:30616; UniProt P0DPH8 TUBA3D; UniProt Q13509 TUBB3; UniProt Q9H853 TUBA4B. Derived from a Reactome Complex. Here is Reactomes nested structure for this complex: (Q9BVA1, Q9H4B7, P78371, 8x30616, P0DPH8, Q13509, Q9H853, P48643, P40227, P68366, Q6PEY2, P68363, Q13885, P17987, Q9BUF5, Q92526, Q99832, Q9BQE3, P0DPH7, P49368, P50991, P68371, P50990, Q9NY65, P04350, Q71U36, A6NHL2). Reactome uses a nested structure for complexes, which cannot be fully represented in SBML Level 3 Version 1 core
- ADP [cytosol]: symbol species_29370; initial 0; CHEBI:456216; Reactome R-ALL-29370. Derived from a Reactome SimpleEntity. This is a small compound
- tubulin-GTP folding intermediate [cytosol]: symbol species_390457; initial 0; Reactome R-HSA-390457; UniProt P68363 TUBA1B; UniProt Q9BVA1 TUBB2B; UniProt Q13885 TUBB2A; UniProt Q9H4B7 TUBB1; UniProt Q9BUF5 TUBB6; UniProt P0DPH8 TUBA3D; UniProt Q9H853 TUBA4B. Derived from a Reactome Complex. Here is Reactomes nested structure for this complex: (P68363, Q9BVA1, Q13885, Q9H4B7, Q9BUF5, P0DPH8, Q9H853, Q13509, 37565, Q9BQE3, P0DPH7, P68371, P68366, Q9NY65, Q71U36, P04350, Q6PEY2, A6NHL2). Reactome uses a nested structure for complexes, which cannot be fully represented in SBML Level 3 Version 1 core
- Prefoldin-associated actin/tubulin [cytosol]: symbol species_390460; Reactome R-HSA-390460; UniProt Q9UHV9 PFDN2; UniProt Q9BVA1 TUBB2B; UniProt Q13885 TUBB2A; UniProt Q9H4B7 TUBB1; UniProt Q99471 PFDN5; UniProt O15212 PFDN6; UniProt Q9BUF5 TUBB6. Derived from a Reactome Complex. Here is Reactomes nested structure for this complex: (Q9UHV9, Q9BVA1, Q13885, Q9H4B7, Q99471, O15212, Q9BUF5, P0DPH8, P60709, O60925, Q13509, Q9BQE3, P0DPH7, P61758, Q9NQP4, P68371, P68366, P04350, Q71U36). Reactome uses a nested structure for complexes, which cannot be fully represented in SBML Level 3 Version 1 core
- ATP [cytosol]: symbol species_113592; CHEBI:30616; Reactome R-ALL-113592. Derived from a Reactome SimpleEntity. This is a small compound
- GTP [cytosol]: symbol species_29438; CHEBI:37565; Reactome R-ALL-29438. Derived from a Reactome SimpleEntity. This is a small compound
- unfolded actin/tubulin [cytosol]: symbol species_390445; Reactome R-HSA-390445; UniProt Q13509 TUBB3; UniProt Q9BQE3 TUBA1C; UniProt P0DPH7 TUBA3C; UniProt Q9BVA1 TUBB2B; UniProt Q13885 TUBB2A; UniProt Q9H4B7 TUBB1; UniProt P68371 TUBB4B. Derived from a Reactome DefinedSet. This is a list of alternative entities, any of which can perform the given function
- actin/tubulin-bound CCT/TRiC:ADP [cytosol]: symbol species_390495; initial 0; Reactome R-HSA-390495; UniProt Q9BVA1 TUBB2B; UniProt Q13885 TUBB2A; UniProt Q9H4B7 TUBB1; UniProt P17987 TCP1; UniProt P78371 CCT2; UniProt Q9BUF5 TUBB6; UniProt P0DPH8 TUBA3D. Derived from a Reactome Complex. Here is Reactomes nested structure for this complex: (Q9BVA1, Q13885, Q9H4B7, P17987, P78371, Q9BUF5, P0DPH8, P60709, Q13509, Q92526, Q99832, Q9BQE3, P0DPH7, 8x456216, P49368, P48643, P50991, P68371, P68366, P40227, P50990, P04350, Q71U36). Reactome uses a nested structure for complexes, which cannot be fully represented in SBML Level 3 Version 1 core
- Prefoldin [cytosol]: symbol species_390452; Reactome R-HSA-390452; UniProt Q9UHV9 PFDN2; UniProt P61758 VBP1; UniProt Q9NQP4 PFDN4; UniProt Q99471 PFDN5; UniProt O15212 PFDN6; UniProt O60925 PFDN1. Derived from a Reactome Complex. Here is Reactomes nested structure for this complex: (Q9UHV9, P61758, Q9NQP4, Q99471, O15212, O60925). Reactome uses a nested structure for complexes, which cannot be fully represented in SBML Level 3 Version 1 core
- Average of species_390499: symbol avg_species_390499; initial 0
- Average of species_390455: symbol avg_species_390455; initial 0
- Average of species_390501: symbol avg_species_390501; initial 0
- Average of species_390476: symbol avg_species_390476; initial 0
- Average of species_390446: symbol avg_species_390446; initial 0
- Average of species_390460: symbol avg_species_390460; initial 0
- Average of species_113592: symbol avg_species_113592; initial 0
- Average of species_29438: symbol avg_species_29438; initial 0
- Average of species_390445: symbol avg_species_390445; initial 0
- Average of species_390452: symbol avg_species_390452; initial 0
- Average of species_390495: symbol avg_species_390495; initial 0
- Average of species_390457: symbol avg_species_390457; initial 0
- Average of species_29370: symbol avg_species_29370; initial 0
- Average of species_29372: symbol avg_species_29372; initial 0
- Average of species_201861: symbol avg_species_201861; initial 0

Reactions
1. Hydrolysis of ATP and release of folded actin from CCT/TriC: CCT/TRiC:ATP:actin [cytosol] => CCT/TRiC:ADP [cytosol] + ACTB [cytosol] + 8 Pi [cytosol]
   rate = k_forcat_reaction_390453 * species_390499
   Reactome R-HSA-390453, PMID 1351421, PMID 12732144
   TriC/CCT-mediated beta-actin folding involves rapid ATP-independent formation of a binary complex, followed by a slower ATP-dependent release of the native product (Gao et al., 1992). Group II chaperonins enclose substrate proteins following substrate binding through the formation of a "built- in" lid over the central cavity. Upon ATP binding, lid formation is triggered by the transition state of ATP hydrolysis (Meyer, et al., 2003).
2. ADP is exchanged for ATP in the (ADP:CCT/TriC):tubulin complex: CCT/TRiC:ADP:non-native tubulin [cytosol] + 8 ATP [cytosol] => 8 ADP [cytosol] + CCT/TRiC:ATP:unfolded tubulin complex [cytosol]
   rate = k_forcat_reaction_389961 * species_390501 * species_113592^8
   Reactome R-HSA-389961, PMID 9153422, PMID 7909354
   The interaction between CCT and unfolded target proteins is thought to occur when CCT is in its ADP-bound state. ADP is then exchanged for ATP in CCT.
3. Exchange of ADP for ATP in CCT/TriC:actin complex: CCT/TRiC:ADP:actin [cytosol] + 8 ATP [cytosol] => CCT/TRiC:ATP:actin [cytosol] + 8 ADP [cytosol]
   rate = k_forcat_reaction_390459 * species_390476 * species_113592^8
   Reactome R-HSA-390459, PMID 9153422, PMID 7909354
   The interaction between CCT and unfolded target proteins is thought to occur when CCT is in its ADP-bound state. ADP is then exchanged for ATP in CCT.
4. unfolded actin/tubulin associates with prefoldin: unfolded actin/tubulin [cytosol] + Prefoldin [cytosol] => Prefoldin-associated actin/tubulin [cytosol]
   rate = k_forcat_reaction_389980 * species_390445 * species_390452
   Reactome R-HSA-389980, PMID 10209023
   During the synthesis of actin and tubulin, the nascent ribosome-associated chains bind to the heteromeric chaperone protein, prefoldin (PFD) (Hansen et al., 1999).
5. Hydrolysis of ATP and release of tubulin folding intermediate from CCT/TriC: GTP [cytosol] + CCT/TRiC:ATP:unfolded tubulin complex [cytosol] => CCT/TRiC:ADP [cytosol] + tubulin-GTP folding intermediate [cytosol] + 8 Pi [cytosol]
   rate = k_forcat_reaction_389954 * species_29438 * species_390446
   Reactome R-HSA-389954, PMID 12732144
   Group II chaperonins enclose substrate proteins following substrate binding through the formation of a "built- in" lid over the central cavity. Upon ATP binding, lid formation is triggered by the transition state of ATP hydrolysis (Meyer, et al., 2003). In the case of CCT-mediated tubulin folding, one or more rounds of ATP hydrolysis are likely required before the association of non-exchangeable GTP with chaperonin-bound alpha tubulin.
6. Actin/tubulin:prefoldin complex associates with CCT/TriC: CCT/TRiC:ADP [cytosol] + Prefoldin-associated actin/tubulin [cytosol] => actin/tubulin-bound CCT/TRiC:ADP [cytosol] + Prefoldin [cytosol]
   rate = k_forcat_reaction_389970 * species_390455 * species_390460
   Reactome R-HSA-389970, PMID 8104191
   Unfolded actins and tubulins compete efficiently for binding to TriC/CCT and their chaperonin binding sites appear to be at least in part overlapping (Melki et al., 1993).
7. Degredate the output species of the pathway: species_390495: actin/tubulin-bound CCT/TRiC:ADP [cytosol] => (nothing)
   rate = scale_parameter * k_output_species_390495 * species_390495
8. Degredate the output species of the pathway: species_390457: tubulin-GTP folding intermediate [cytosol] => (nothing)
   rate = scale_parameter * k_output_species_390457 * species_390457
9. Degredate the output species of the pathway: species_29370: ADP [cytosol] => (nothing)
   rate = scale_parameter * k_output_species_29370 * species_29370
10. Degredate the output species of the pathway: species_29372: Pi [cytosol] => (nothing)
   rate = scale_parameter * k_output_species_29372 * species_29372
11. Degredate the output species of the pathway: species_201861: ACTB [cytosol] => (nothing)
   rate = scale_parameter * k_output_species_201861 * species_201861
12. Create input species of the pathway: species_390445: (nothing) => unfolded actin/tubulin [cytosol]
   rate = scale_parameter * k_input_species_390445
13. Create input species of the pathway: species_29438: (nothing) => GTP [cytosol]
   rate = scale_parameter * k_input_species_29438
14. Create input species of the pathway: species_113592: (nothing) => ATP [cytosol]
   rate = scale_parameter * k_input_species_113592
15. Create input species of the pathway: species_390476: (nothing) => CCT/TRiC:ADP:actin [cytosol]
   rate = scale_parameter * k_input_species_390476
16. Create input species of the pathway: species_390501: (nothing) => CCT/TRiC:ADP:non-native tubulin [cytosol]
   rate = scale_parameter * k_input_species_390501

Rules and equations
- d(get_time)/dt = 1
- d(avg_species_390499)/dt = (species_390499 - avg_species_390499) / (get_time + 1e-06)
- d(avg_species_390455)/dt = (species_390455 - avg_species_390455) / (get_time + 1e-06)
- d(avg_species_390501)/dt = (species_390501 - avg_species_390501) / (get_time + 1e-06)
- d(avg_species_390476)/dt = (species_390476 - avg_species_390476) / (get_time + 1e-06)
- d(avg_species_390446)/dt = (species_390446 - avg_species_390446) / (get_time + 1e-06)
- d(avg_species_390460)/dt = (species_390460 - avg_species_390460) / (get_time + 1e-06)
- d(avg_species_113592)/dt = (species_113592 - avg_species_113592) / (get_time + 1e-06)
- d(avg_species_29438)/dt = (species_29438 - avg_species_29438) / (get_time + 1e-06)
- d(avg_species_390445)/dt = (species_390445 - avg_species_390445) / (get_time + 1e-06)
- d(avg_species_390452)/dt = (species_390452 - avg_species_390452) / (get_time + 1e-06)
- d(avg_species_390495)/dt = (species_390495 - avg_species_390495) / (get_time + 1e-06)
- d(avg_species_390457)/dt = (species_390457 - avg_species_390457) / (get_time + 1e-06)
- d(avg_species_29370)/dt = (species_29370 - avg_species_29370) / (get_time + 1e-06)
- d(avg_species_29372)/dt = (species_29372 - avg_species_29372) / (get_time + 1e-06)
- d(avg_species_201861)/dt = (species_201861 - avg_species_201861) / (get_time + 1e-06)

Parameters
scale_parameter = 1; k_output_species_390495 = 1; k_output_species_390457 = 1; k_output_species_29370 = 1; k_output_species_29372 = 1; k_output_species_201861 = 1; k_input_species_390445 = 1e-07; k_input_species_29438 = 1e-07; k_input_species_113592 = 1e-07; k_input_species_390476 = 1e-07; k_input_species_390501 = 1e-07; k_forcat_reaction_390453 = 1
k_forcat_reaction_389961 = 1; k_forcat_reaction_390459 = 1; k_forcat_reaction_389980 = 1; k_forcat_reaction_389954 = 1; k_forcat_reaction_389970 = 1; get_time (Auxiliary variable used in place of time due to naming restrictions) = 0